Homocystine
KEGG compound C20788
Also called: 4,4'-Dithiobis(2-aminobutyric acid)

[Properties]
* Formula: C8H16N2O4S2
* Exact mass: 268.0551
* Mol weight: 268.36

[Reactions]
* Homocystine + 2 Glutathione <=> Glutathione disulfide + 2 Homocysteine (R01110, EC 1.8.4.1)

[Comment]
* Generic compound in reaction hierarchy
* The name "Homocystine" usually means L-Homocystine.

[Cross-references]
* CAS: 462-10-2
* PubChem: 254741255
